NR2C2: innate immunity interactions
Curated in InnateDB. Organism: Homo sapiens.

IFIT5 interacts with NR2C2 (physical association). anti tag coimmunoprecipitation, epithelial cell, embryonic kidney cell line, PMID 26334375